Reactions with no subsystem in Acinetobacter baumannii ATCC 19606 = CIP 70.34 = JCM 6841 (part 9 of 9)
Subsystem of Curated model of A. baumannii ATCC 19606 (BioModels MODEL2406250005), a genome-scale metabolic model of Acinetobacter baumannii ATCC 19606 = CIP 70.34 = JCM 6841. It holds 1203 reactions and 804 genes.

- H+ + L-2-Amino-acetoacetate => CO2 + Aminoacetone in the cytosol_0. L-2-amino-3-oxobutanoate decarboxylation (spontaneous), encoded by Unknown156.
- H2O + O2 + Aminoacetone => NH3 + H2O2 + 2-Oxopropanal in the cytosol_0. Aminoacetone:oxygen oxidoreductase(deaminating)(flavin-containing) (EC 1.4.3.21, 1.4.3.4), encoded by HMPREF0010_00476.
- HCN + H2S2O3 => Sulfite + Thiocyanate in the cytosol_0. Cyanide sulfurtransferase (EC 2.8.1.1), encoded by HMPREF0010_00969.
- H2O + D-Cysteine => NH3 + Pyruvate + H2S in the cytosol_0. D-cysteine desulfhydrase (EC 4.4.1.15), encoded by HMPREF0010_01275.
- 2 GSH + protein disulfide isomerase II (oxidized) => 2 H+ + Oxidized glutathione + protein disulfide isomerase II (reduced) in the periplasm_0. DsbC:glutathione thiotransferase, encoded by HMPREF0010_01987.
- H2O + Tetradecenoyl-CoA => CoA + H+ + tetradecenoate in the cytosol_0. fatty-acid-CoA thioesterase (tetradecenoate), encoded by HMPREF0010_02617.
- NADH + FAD + H+ => NAD + FADH2 in the cytosol_0. FAD reductase (EC 1.5.1.37), encoded by HMPREF0010_00627.
- NAD + hydroxymethylglutathione <=> NADH + H+ + S-Formylglutathione in the cytosol_0. formaldehyde dehydrogenase, encoded by HMPREF0010_00602.
- H2O + S-Formylglutathione => GSH + Formate + H+ in the cytosol_0. S-Formylglutathione hydralase (EC 3.1.2.12), encoded by HMPREF0010_01205.
- FADH2 + 2 fe3 => FAD + 2 H+ + 2 Fe2+ in the cytosol_0. Fe(III) reduction, encoded by HMPREF0010_00627.
- O2 + 4 H+ + 4 Fe2+ => 2 H2O + 4 fe3 in the periplasm_0. ferroxidase (EC 1.16.3.1), encoded by HMPREF0010_01210.
- beta D-Galactose => Galactose in the cytosol_0. aldose-1-epimerase (EC 5.1.3.3), encoded by HMPREF0010_01499.
- core oligosaccharide lipid A + undecaprenyl phosphate-4-amino-4-deoxy-L-arabinose => Undecaprenylphosphate + 4-Amino-4-deoxy-L-arabinose modified core oligosaccharide lipid A in the periplasm_0. 4-amino-4-deoxy-L-arabinotransferase (LPS lipid A modification, periplasmic face of membrane)), encoded by HMPREF0010_02110.
- 1-Acyl-sn-glycero-3-phosphoethanolamine (n-C18:1) + H2O => H+ + Glycerophosphoethanolamine + octadecenoate (n-C18:1) in the periplasm_0. Lysophospholipase L1 (2-acylglycerophosphoethanolamine, n-C18:1) (periplasm) (EC 3.1.1.5), encoded by HMPREF0010_01521.
- HCN + Mercaptopyruvate => Pyruvate + H+ + Thiocyanate in the cytosol_0. 3-mercaptopyruvate sulfurtransferase (EC 2.8.1.2), encoded by HMPREF0010_03454.
- two linked disacharide pentapeptide murein units (uncrosslinked, middle of chain) => D-Alanine + two disacharide linked murein units, pentapeptide crosslinked tetrapeptide (A2pm->D-ala) (middle of chain) in the periplasm_0. murein crosslinking transpeptidase 1A:(A2pm->D-ala) (periplasm), encoded by HMPREF0010_02507 or HMPREF0010_01557.
- H2O + two disacharide linked murein units, pentapeptide crosslinked tetrapeptide (A2pm->D-ala) (middle of chain) => D-Alanine + two disacharide linked murein units, tetrapeptide corsslinked tetrapeptide (A2pm->D-ala) (middle of chain) in the periplasm_0. murein D,D-carboxypeptidase (murein5px4p) (periplasm) (EC 3.4.16.4), encoded by HMPREF0010_02268.
- H2O + two disacharide linked murein units, tetrapeptide corsslinked tetrapeptide (A2pm->D-ala) (middle of chain) => two linked disacharide tetrapeptide murein units (uncrosslinked, middle of chain) in the periplasm_0. murein D,D-endopeptidase (murein4px4p) (periplasm), encoded by HMPREF0010_01990.
- two linked disacharide tetrapeptide murein units (uncrosslinked, middle of chain) => 2 N-Acetyl-D-glucosamine(anhydrous)N-Acetylmuramyl-tetrapeptide in the periplasm_0. murein lytic transglycosylase (murein4p4p) (periplasm), encoded by HMPREF0010_02681 or HMPREF0010_02363.
- H2O + two disacharide linked murein units, pentapeptide crosslinked tetrapeptide (A2pm->D-ala) (middle of chain) => two linked disacharide pentapeptide and tetrapeptide murein units (uncrosslinked, middle of chain) in the periplasm_0. murein D,D-endopeptidase (murein5px4p) (periplasm), encoded by HMPREF0010_01990.
- H2O + two linked disacharide pentapeptide and tetrapeptide murein units (uncrosslinked, middle of chain) => D-Alanine + two linked disacharide tetrapeptide murein units (uncrosslinked, middle of chain) in the periplasm_0. murein D,D-carboxypeptidase (murein5p4p) (periplasm) (EC 3.4.16.4), encoded by HMPREF0010_02268.
- three linked disacharide pentapeptide murein units (uncrosslinked, middle of chain) => 2 D-Alanine + three disacharide linked murein units (pentapeptide crosslinked tetrapeptide (A2pm->D-ala) tetrapeptide corsslinked tetrapeptide (A2pm->D-ala)) (middle of chain) in the periplasm_0. murein crosslinking transpeptidase 1A:(A2pm->D-ala) (periplasm), encoded by HMPREF0010_02507 or HMPREF0010_01557 or HMPREF0010_02513 or HMPREF0010_00047.
- H2O + three disacharide linked murein units (pentapeptide crosslinked tetrapeptide (A2pm->D-ala) tetrapeptide corsslinked tetrapeptide (A2pm->D-ala)) (middle of chain) => D-Alanine + three disacharide linked murein units (tetrapeptide crosslinked tetrapeptide (A2pm->D-ala) & tetrapeptide corsslinked tetrapeptide (A2pm->D-ala)) (middle of chain) in the periplasm_0. murein D,D-carboxypeptidase (murein5px4px4p) (periplasm) (EC 3.4.16.4), encoded by HMPREF0010_02268.
- H2O + three disacharide linked murein units (tetrapeptide crosslinked tetrapeptide (A2pm->D-ala) & tetrapeptide corsslinked tetrapeptide (A2pm->D-ala)) (middle of chain) => three disacharide linked murein units (tetrapeptide crosslinked tetrapeptide (A2pm->D-ala), one uncrosslinked tetrapaptide) (middle of chain) in the periplasm_0. murein D,D-endopeptidase (murein4px4px4p) (periplasm), encoded by HMPREF0010_01990.
- three disacharide linked murein units (tetrapeptide crosslinked tetrapeptide (A2pm->D-ala), one uncrosslinked tetrapaptide) (middle of chain) => N-Acetyl-D-glucosamine(anhydrous)N-Acetylmuramyl-tetrapeptide + two disacharide linked murein units, tetrapeptide corsslinked tetrapeptide (A2pm->D-ala) (middle of chain) in the periplasm_0. murein lytic transglycosylase (murein4px4p4p) (periplasm), encoded by HMPREF0010_02363 or HMPREF0010_02077 or HMPREF0010_02681.
- H2O + two linked disacharide pentapeptide murein units (uncrosslinked, middle of chain) => D-Alanine + two linked disacharide pentapeptide and tetrapeptide murein units (uncrosslinked, middle of chain) in the periplasm_0. murein D,D-carboxypeptidase (murein5p5p) (periplasm) (EC 3.4.16.4), encoded by HMPREF0010_02268.
- H2O + two linked disacharide pentapeptide and tripeptide murein units (uncrosslinked, middle of chain) => D-Alanine + two linked disacharide tetrapeptide and tripeptide murein units (uncrosslinked, middle of chain) in the periplasm_0. murein D,D-carboxypeptidase (murein5p3p) (periplasm) (EC 3.4.16.4), encoded by HMPREF0010_02268.
- two linked disacharide tetrapeptide and tripeptide murein units (uncrosslinked, middle of chain) => N-Acetyl-D-glucosamine(anhydrous)N-Acetylmuramyl-tripeptide + N-Acetyl-D-glucosamine(anhydrous)N-Acetylmuramyl-tetrapeptide in the periplasm_0. murein lytic transglycosylase (murein4p3p) (periplasm), encoded by HMPREF0010_02077 or HMPREF0010_02681 or HMPREF0010_02363.
- H2O + two disacharide linked murein units, tripeptide crosslinked tetrapeptide (A2pm->D-ala) (middle of chain) => two linked disacharide tetrapeptide and tripeptide murein units (uncrosslinked, middle of chain) in the periplasm_0. murein D,D-endopeptidase (murein3px4p) (periplasm), encoded by HMPREF0010_01990.
- two linked disacharide tripeptide murein units (uncrosslinked, middle of chain) => 2 N-Acetyl-D-glucosamine(anhydrous)N-Acetylmuramyl-tripeptide in the periplasm_0. murein lytic transglycosylase (murein3p3p) (periplasm), encoded by HMPREF0010_02077 or HMPREF0010_02681 or HMPREF0010_02363.
- H2O + D-mannose-6-phosphate => Phosphate + H+ + D-Mannose in the cytosol_0. mannose 6-phosphate phosphatase, encoded by HMPREF0010_01208.
- H2O + NAD => AMP + Nicotinamide ribonucleotide in the cytosol_0. NAD diphosphatase (EC 3.6.1.22, 3.6.1.9), encoded by HMPREF0010_02959.
- H2O + Nicotinamide ribonucleotide => Phosphate + H+ + N-Ribosylnicotinamide in the cytosol_0. Nicotinamide ribonucleotide phosphohydrolase (EC 3.1.3.5), encoded by HMPREF0010_00617.
- ATP + Nicotinamide ribonucleotide <=> NAD + PPi in the cytosol_0. ATP:nicotinamide-nucleotide adenylyltransferase (EC 2.7.7.1, 2.7.7.18), encoded by HMPREF0010_02158.
- NADPH + H+ + Ubiquinone-8 => NADP + Ubiquinol-8 in the cytosol_0. NADPH Quinone Reductase (Ubiquinone-8) (EC 1.6.5.2, 1.6.99.6), encoded by HMPREF0010_02560.
- H2O + ATP => ADP + Phosphate + H+ in the cytosol_0. nucleoside-triphosphatase (ATP) (EC 3.6.1.15, 3.6.1.3, 3.6.1.5), encoded by HMPREF0010_01718.
- H2O + GTP => Phosphate + GDP + H+ in the cytosol_0. nucleoside-triphosphatase (GTP) (EC 3.6.1.15, 3.6.1.5, 3.6.5.1), encoded by HMPREF0010_01718.
- H2O + dITP => PPi + dIMP in the cytosol_0. Nucleoside triphosphate pyrophosphorylase (ditp) (EC 3.6.1.-, 3.6.1.19), encoded by HMPREF0010_01759.
- H2O + XTP => PPi + XMP in the cytosol_0. Nucleoside triphosphate pyrophosphorylase (xtp) (EC 3.6.1.-, 3.6.1.19, 3.6.1.66), encoded by HMPREF0010_01759.
- H2O + GTP => PPi + GMP in the cytosol_0. Nucleoside triphosphate pyrophosphorylase (gtp) (EC 3.6.1.19, 3.6.1.8), encoded by HMPREF0010_02611 or HMPREF0010_01673.
- H2O + ATP => PPi + AMP in the cytosol_0. Nucleoside triphosphate pyrophosphorylase (atp) (EC 3.6.1.8), encoded by HMPREF0010_01673.
- H2O + GTP => H+ + Guanosine + Triphosphate in the cytosol_0. Nucleoside triphosphate tripolyhydrolase (EC 3.1.5.1), encoded by HMPREF0010_02151.
- H2O + cGMP => GMP in the cytosol_0. 3',5'-cyclic-nucleotide phosphodiesterase (EC 3.1.4.17, 3.1.4.35), encoded by HMPREF0010_02341.
- H2O + 6-phospho-D-glucono-1-5-lactone => H+ + 6-Phospho-D-gluconate in the cytosol_0. 6-phosphogluconolactonase (EC 3.1.1.31), encoded by HMPREF0010_00297.
- H2O + 1,2-didodecanoyl-sn-glycerol 3-phosphate => H+ + ddca + 2-dodecanoyl-sn-glycerol 3-phosphate in the periplasm_0. Phospholipase A1 (phosphatidate, n-C12:0) (periplasm) (EC 3.1.1.32), encoded by HMPREF0010_00411.
- H2O + 1,2-ditetradecanoyl-sn-glycerol 3-phosphate => H+ + Myristic acid + 2-tetradecanoyl-sn-glycerol 3-phosphate in the periplasm_0. Phospholipase A1 (phosphatidate, n-C14:0) (periplasm) (EC 3.1.1.32), encoded by HMPREF0010_00411.
- H2O + 1,2-ditetradec-7-enoyl-sn-glycerol 3-phosphate => H+ + tetradecenoate + 2-tetradec-7-enoyl-sn-glycerol 3-phosphate in the periplasm_0. Phospholipase A1 (phosphatidate, n-C14:1) (periplasm) (EC 3.1.1.32), encoded by HMPREF0010_00411.
- H2O + 1,2-dihexadecanoyl-sn-glycerol 3-phosphate => H+ + Palmitate + 2-hexadecanoyl-sn-glycerol 3-phosphate in the periplasm_0. Phospholipase A1 (phosphatidate, n-C16:0) (periplasm) (EC 3.1.1.32), encoded by HMPREF0010_00411.
- H2O + 1,2-dihexadec-9-enoyl-sn-glycerol 3-phosphate => H+ + hexadecenoate + 2-hexadec-9-enoyl-sn-glycerol 3-phosphate in the periplasm_0. Phospholipase A1 (phosphatidate, n-C16:1) (periplasm) (EC 3.1.1.32), encoded by HMPREF0010_00411.
- H2O + 1,2-dioctadecanoyl-sn-glycerol 3-phosphate => H+ + ocdca + 2-octadecanoyl-sn-glycerol 3-phosphate in the periplasm_0. Phospholipase A1 (phosphatidate, n-C18:0) (periplasm) (EC 3.1.1.32), encoded by HMPREF0010_00411.
- H2O + 1,2-dioctadec-11-enoyl-sn-glycerol 3-phosphate => H+ + octadecenoate (n-C18:1) + 2-octadec-11-enoyl-sn-glycerol 3-phosphate in the periplasm_0. Phospholipase A1 (phosphatidate, n-C18:1) (periplasm) (EC 3.1.1.32), encoded by HMPREF0010_00411.
- H2O + phosphatidylethanolamine didodecanoyl => H+ + ddca + 2-Acyl-sn-glycero-3-phosphoethanolamine (n-C12:0) in the periplasm_0. Phospholipase A1 (phosphatidylethanolamine, n-C12:0) (periplasm) (EC 3.1.1.32), encoded by HMPREF0010_00411.
- H2O + phosphatidylethanolamine (ditetradecanoyl, n-C14:0) => H+ + Myristic acid + 2-Acyl-sn-glycero-3-phosphoethanolamine (n-C14:0) in the periplasm_0. Phospholipase A1 (phosphatidylethanolamine, n-C14:0) (periplasm) (EC 3.1.1.32), encoded by HMPREF0010_00411.
- H2O + phosphatidylethanolamine (ditetradec-7-enoyl, n-C14:1) => H+ + tetradecenoate + 2-Acyl-sn-glycero-3-phosphoethanolamine (n-C14:1) in the periplasm_0. Phospholipase A1 (phosphatidylethanolamine, n-C14:1) (periplasm) (EC 3.1.1.32), encoded by HMPREF0010_00411.
- H2O + phosphatidylethanolamine (dihexadecanoyl, n-C16:0) => H+ + Palmitate + 2-Acyl-sn-glycero-3-phosphoethanolamine (n-C16:0) in the periplasm_0. Phospholipase A1 (phosphatidylethanolamine, n-C16:0) (periplasm) (EC 3.1.1.32), encoded by HMPREF0010_00411.
- H2O + phosphatidylethanolamine dihexadec-9enoyl => H+ + hexadecenoate + 2-Acyl-sn-glycero-3-phosphoethanolamine (n-C16:1) in the periplasm_0. Phospholipase A1 (phosphatidylethanolamine, n-C16:1) (periplasm) (EC 3.1.1.32), encoded by HMPREF0010_00411.
- H2O + phosphatidylethanolamine (dioctadecanoyl, n-C18:0) => H+ + ocdca + 2-Acyl-sn-glycero-3-phosphoethanolamine (n-C18:0) in the periplasm_0. Phospholipase A1 (phosphatidylethanolamine, n-C18:0) (periplasm) (EC 3.1.1.32), encoded by HMPREF0010_00411.
- H2O + phosphatidylethanolamine dioctadec-11-enoyl => H+ + octadecenoate (n-C18:1) + 2-Acyl-sn-glycero-3-phosphoethanolamine (n-C18:1) in the periplasm_0. Phospholipase A1 (phosphatidylethanolamine, n-C18:1) (periplasm) (EC 3.1.1.32), encoded by HMPREF0010_00411.
- H2O + Phosphatidylglycerol didodecanoyl => H+ + ddca + 2-Acyl-sn-glycero-3-phosphoglycerol (n-C12:0) in the periplasm_0. Phospholipase A1 (phosphatidylglycerol, n-C12:0) (periplasm) (EC 3.1.1.32), encoded by HMPREF0010_00411.
- H2O + Phosphatidylglycerol (ditetradecanoyl, n-C14:0) => H+ + Myristic acid + 2-Acyl-sn-glycero-3-phosphoglycerol (n-C14:0) in the periplasm_0. Phospholipase A1 (phosphatidylglycerol, n-C14:0) (periplasm) (EC 3.1.1.32), encoded by HMPREF0010_00411.
- H2O + Phosphatidylglycerol (ditetradec-7-enoyl, n-C14:1) => H+ + tetradecenoate + 2-Acyl-sn-glycero-3-phosphoglycerol (n-C14:1) in the periplasm_0. Phospholipase A1 (phosphatidylglycerol, n-C14:1) (periplasm) (EC 3.1.1.32), encoded by HMPREF0010_00411.
- H2O + Phosphatidylglycerol dihexadecanoyl => H+ + Palmitate + 2-Acyl-sn-glycero-3-phosphoglycerol (n-C16:0) in the periplasm_0. Phospholipase A1 (phosphatidylglycerol, n-C16:0) (periplasm) (EC 3.1.1.32), encoded by HMPREF0010_00411.
- H2O + Phosphatidylglycerol dihexadec-9-enoyl => H+ + hexadecenoate + 2-Acyl-sn-glycero-3-phosphoglycerol (n-C16:1) in the periplasm_0. Phospholipase A1 (phosphatidylglycerol, n-C16:1) (periplasm) (EC 3.1.1.32), encoded by HMPREF0010_00411.
- H2O + Phosphatidylglycerol dioctadecanoyl => H+ + ocdca + 2-Acyl-sn-glycero-3-phosphoglycerol (n-C18:0) in the periplasm_0. Phospholipase A1 (phosphatidylglycerol, n-C18:0) (periplasm) (EC 3.1.1.32), encoded by HMPREF0010_00411.
- H2O + Phosphatidylglycerol dioctadec-11-enoyl => H+ + octadecenoate (n-C18:1) + 2-Acyl-sn-glycero-3-phosphoglycerol (n-C18:1) in the periplasm_0. Phospholipase A1 (phosphatidylglycerol, n-C18:1) (periplasm) (EC 3.1.1.32), encoded by HMPREF0010_00411.
- H2O + 1,2-didodecanoyl-sn-glycerol 3-phosphate => H+ + ddca + 1-dodecanoyl-sn-glycerol 3-phosphate in the periplasm_0. Phospholipase A2 (phosphatidate, n-C12:0) (periplasm) (EC 3.1.1.4), encoded by HMPREF0010_00411.
- H2O + 1-dodecanoyl-sn-glycerol 3-phosphate => H+ + Glycerol-3-phosphate + ddca in the periplasm_0. Lysophospholipase L1 (2-acylglycerophosphotidate, n-C12:0) (periplasm) (EC 3.1.1.5), encoded by HMPREF0010_01521.
- H2O + 1,2-ditetradecanoyl-sn-glycerol 3-phosphate => H+ + Myristic acid + 1-tetradecanoyl-sn-glycerol 3-phosphate in the periplasm_0. Phospholipase A2 (phosphatidate, n-C14:0) (periplasm) (EC 3.1.1.4), encoded by HMPREF0010_00411.
- H2O + 1-tetradecanoyl-sn-glycerol 3-phosphate => H+ + Glycerol-3-phosphate + Myristic acid in the periplasm_0. Lysophospholipase L1 (2-acylglycerophosphotidate, n-C14:0) (periplasm) (EC 3.1.1.5), encoded by HMPREF0010_01521.
- H2O + 1,2-ditetradec-7-enoyl-sn-glycerol 3-phosphate => H+ + tetradecenoate + 1-tetradec-7-enoyl-sn-glycerol 3-phosphate in the periplasm_0. Phospholipase A2 (phosphatidate, n-C14:1) (periplasm) (EC 3.1.1.4), encoded by HMPREF0010_00411.
- H2O + 1-tetradec-7-enoyl-sn-glycerol 3-phosphate => H+ + Glycerol-3-phosphate + tetradecenoate in the periplasm_0. Lysophospholipase L1 (2-acylglycerophosphotidate, n-C14:1) (periplasm) (EC 3.1.1.5), encoded by HMPREF0010_01521.
- H2O + 1,2-dihexadecanoyl-sn-glycerol 3-phosphate => H+ + Palmitate + 1-hexadecanoyl-sn-glycerol 3-phosphate in the periplasm_0. Phospholipase A2 (phosphatidate, n-C16:0) (periplasm) (EC 3.1.1.4), encoded by HMPREF0010_00411.
- H2O + 1-hexadecanoyl-sn-glycerol 3-phosphate => H+ + Glycerol-3-phosphate + Palmitate in the periplasm_0. Lysophospholipase L1 (2-acylglycerophosphotidate, n-C16:0) (periplasm) (EC 3.1.1.5), encoded by HMPREF0010_01521.
- H2O + 1,2-dihexadec-9-enoyl-sn-glycerol 3-phosphate => H+ + hexadecenoate + 1-hexadec-9-enoyl-sn-glycerol 3-phosphate in the periplasm_0. Phospholipase A2 (phosphatidate, n-C16:1) (periplasm) (EC 3.1.1.4), encoded by HMPREF0010_00411.
- H2O + 1-hexadec-9-enoyl-sn-glycerol 3-phosphate => H+ + Glycerol-3-phosphate + hexadecenoate in the periplasm_0. Lysophospholipase L1 (2-acylglycerophosphotidate, n-C16:1) (periplasm) (EC 3.1.1.5), encoded by HMPREF0010_01521.
- H2O + 1,2-dioctadecanoyl-sn-glycerol 3-phosphate => H+ + ocdca + 1-octadecanoyl-sn-glycerol 3-phosphate in the periplasm_0. Phospholipase A2 (phosphatidate, n-C18:0) (periplasm) (EC 3.1.1.4), encoded by HMPREF0010_00411.
- H2O + 1-octadecanoyl-sn-glycerol 3-phosphate => H+ + Glycerol-3-phosphate + ocdca in the periplasm_0. Lysophospholipase L1 (2-acylglycerophosphotidate, n-C18:0) (periplasm) (EC 3.1.1.5), encoded by HMPREF0010_01521.
- H2O + 1,2-dioctadec-11-enoyl-sn-glycerol 3-phosphate => H+ + octadecenoate (n-C18:1) + 1-octadec-11-enoyl-sn-glycerol 3-phosphate in the periplasm_0. Phospholipase A2 (phosphatidate, n-C18:1) (periplasm) (EC 3.1.1.4), encoded by HMPREF0010_00411.
- H2O + 1-octadec-11-enoyl-sn-glycerol 3-phosphate => H+ + Glycerol-3-phosphate + octadecenoate (n-C18:1) in the periplasm_0. Lysophospholipase L1 (2-acylglycerophosphotidate, n-C18:1) (periplasm) (EC 3.1.1.5), encoded by HMPREF0010_01521.
- H2O + phosphatidylethanolamine didodecanoyl => H+ + ddca + 1-Acyl-sn-glycero-3-phosphoethanolamine (n-C12:0) in the periplasm_0. Phospholipase A2 (phosphatidylethanolamine, n-C12:0) (periplasm) (EC 3.1.1.4), encoded by HMPREF0010_00411.
- H2O + 1-Acyl-sn-glycero-3-phosphoethanolamine (n-C12:0) => H+ + Glycerophosphoethanolamine + ddca in the periplasm_0. Lysophospholipase L1 (2-acylglycerophosphoethanolamine, n-C12:0) (periplasm) (EC 3.1.1.5), encoded by HMPREF0010_01521.
- H2O + phosphatidylethanolamine (ditetradecanoyl, n-C14:0) => H+ + Myristic acid + 1-Acyl-sn-glycero-3-phosphoethanolamine (n-C14:0) in the periplasm_0. Phospholipase A2 (phosphatidylethanolamine, n-C14:0) (periplasm) (EC 3.1.1.4), encoded by HMPREF0010_00411.
- H2O + 1-Acyl-sn-glycero-3-phosphoethanolamine (n-C14:0) => H+ + Glycerophosphoethanolamine + Myristic acid in the periplasm_0. Lysophospholipase L1 (2-acylglycerophosphoethanolamine, n-C14:0) (periplasm) (EC 3.1.1.5), encoded by HMPREF0010_01521.
- H2O + phosphatidylethanolamine (ditetradec-7-enoyl, n-C14:1) => H+ + tetradecenoate + 1-Acyl-sn-glycero-3-phosphoethanolamine (n-C14:1) in the periplasm_0. Phospholipase A2 (phosphatidylethanolamine, n-C14:1) (periplasm) (EC 3.1.1.4), encoded by HMPREF0010_00411.
- H2O + 1-Acyl-sn-glycero-3-phosphoethanolamine (n-C14:1) => H+ + Glycerophosphoethanolamine + tetradecenoate in the periplasm_0. Lysophospholipase L1 (2-acylglycerophosphoethanolamine, n-C14:1) (periplasm) (EC 3.1.1.5), encoded by HMPREF0010_01521.
- H2O + phosphatidylethanolamine (dihexadecanoyl, n-C16:0) => H+ + Palmitate + 1-Acyl-sn-glycero-3-phosphoethanolamine (n-C16:0) in the periplasm_0. Phospholipase A2 (phosphatidylethanolamine, n-C16:0) (periplasm) (EC 3.1.1.4), encoded by HMPREF0010_00411.
- H2O + 1-Acyl-sn-glycero-3-phosphoethanolamine (n-C16:0) => H+ + Palmitate + Glycerophosphoethanolamine in the periplasm_0. Lysophospholipase L1 (2-acylglycerophosphoethanolamine, n-C16:0) (periplasm) (EC 3.1.1.5), encoded by HMPREF0010_01521.
- H2O + phosphatidylethanolamine dihexadec-9enoyl => H+ + hexadecenoate + 1-Acyl-sn-glycero-3-phosphoethanolamine (n-C16:1) in the periplasm_0. Phospholipase A2 (phosphatidylethanolamine, n-C16:1) (periplasm) (EC 3.1.1.4), encoded by HMPREF0010_00411.
- H2O + 1-Acyl-sn-glycero-3-phosphoethanolamine (n-C16:1) => H+ + Glycerophosphoethanolamine + hexadecenoate in the periplasm_0. Lysophospholipase L1 (2-acylglycerophosphoethanolamine, n-C16:1) (periplasm) (EC 3.1.1.5), encoded by HMPREF0010_01521.
- H2O + Phosphatidylglycerol didodecanoyl => H+ + ddca + 1-Acyl-sn-glycero-3-phosphoglycerol (n-C12:0) in the periplasm_0. Phospholipase A2 (phosphatidylglycerol, n-C12:0) (periplasm) (EC 3.1.1.4), encoded by HMPREF0010_00411.
- H2O + 1-Acyl-sn-glycero-3-phosphoglycerol (n-C12:0) => H+ + ddca + Glycerophosphoglycerol in the periplasm_0. Lysophospholipase L1 (2-acylglycerophosphoglycerol, n-C12:0) (periplasm) (EC 3.1.1.5), encoded by HMPREF0010_01521.
- H2O + Phosphatidylglycerol (ditetradecanoyl, n-C14:0) => H+ + Myristic acid + 1-Acyl-sn-glycero-3-phosphoglycerol (n-C14:0) in the periplasm_0. Phospholipase A2 (phosphatidylglycerol, n-C14:0) (periplasm) (EC 3.1.1.4), encoded by HMPREF0010_00411.
- H2O + 1-Acyl-sn-glycero-3-phosphoglycerol (n-C14:0) => H+ + Glycerophosphoglycerol + Myristic acid in the periplasm_0. Lysophospholipase L1 (2-acylglycerophosphoglycerol, n-C14:0) (periplasm) (EC 3.1.1.5), encoded by HMPREF0010_01521.
- H2O + Phosphatidylglycerol (ditetradec-7-enoyl, n-C14:1) => H+ + tetradecenoate + 1-Acyl-sn-glycero-3-phosphoglycerol (n-C14:1) in the periplasm_0. Phospholipase A2 (phosphatidylglycerol, n-C14:1) (periplasm) (EC 3.1.1.4), encoded by HMPREF0010_00411.
- H2O + 1-Acyl-sn-glycero-3-phosphoglycerol (n-C14:1) => H+ + Glycerophosphoglycerol + tetradecenoate in the periplasm_0. Lysophospholipase L1 (2-acylglycerophosphoglycerol, n-C14:1) (periplasm) (EC 3.1.1.5), encoded by HMPREF0010_01521.
- H2O + Phosphatidylglycerol dihexadecanoyl => H+ + Palmitate + 1-Acyl-sn-glycero-3-phosphoglycerol (n-C16:0) in the periplasm_0. Phospholipase A2 (phosphatidylglycerol, n-C16:0) (periplasm) (EC 3.1.1.4), encoded by HMPREF0010_00411.
- H2O + 1-Acyl-sn-glycero-3-phosphoglycerol (n-C16:0) => H+ + Palmitate + Glycerophosphoglycerol in the periplasm_0. Lysophospholipase L1 (2-acylglycerophosphoglycerol, n-C16:0) (periplasm) (EC 3.1.1.5), encoded by HMPREF0010_01521.
- H2O + Phosphatidylglycerol dihexadec-9-enoyl => H+ + hexadecenoate + 1-Acyl-sn-glycero-3-phosphoglycerol (n-C16:1) in the periplasm_0. Phospholipase A2 (phosphatidylglycerol, n-C16:1) (periplasm) (EC 3.1.1.4), encoded by HMPREF0010_00411.
- H2O + 1-Acyl-sn-glycero-3-phosphoglycerol (n-C16:1) => H+ + Glycerophosphoglycerol + hexadecenoate in the periplasm_0. Lysophospholipase L1 (2-acylglycerophosphoglycerol, n-C16:1) (periplasm) (EC 3.1.1.5), encoded by HMPREF0010_01521.
- H2O + Phosphatidylglycerol dioctadecanoyl => H+ + ocdca + 1-Acyl-sn-glycero-3-phosphoglycerol (n-C18:0) in the periplasm_0. Phospholipase A2 (phosphatidylglycerol, n-C18:0) (periplasm) (EC 3.1.1.4), encoded by HMPREF0010_00411.
- H2O + 1-Acyl-sn-glycero-3-phosphoglycerol (n-C18:0) => H+ + ocdca + Glycerophosphoglycerol in the periplasm_0. Lysophospholipase L1 (2-acylglycerophosphoglycerol, n-C18:0) (periplasm) (EC 3.1.1.5), encoded by HMPREF0010_01521.
- H2O + Phosphatidylglycerol dioctadec-11-enoyl => H+ + octadecenoate (n-C18:1) + 1-Acyl-sn-glycero-3-phosphoglycerol (n-C18:1) in the periplasm_0. Phospholipase A2 (phosphatidylglycerol, n-C18:1) (periplasm) (EC 3.1.1.4), encoded by HMPREF0010_00411.
- H2O + 1-Acyl-sn-glycero-3-phosphoglycerol (n-C18:1) => H+ + Glycerophosphoglycerol + octadecenoate (n-C18:1) in the periplasm_0. Lysophospholipase L1 (2-acylglycerophosphoglycerol, n-C18:1) (periplasm) (EC 3.1.1.5), encoded by HMPREF0010_01521.
- H2O + PPi => 2 Phosphate + 2 H+ in the cytosol_0. inorganic diphosphatase (EC 3.6.1.1), encoded by HMPREF0010_02271 or HMPREF0010_02016 or HMPREF0010_01646.
- ATP + Phosphate + H+ <=> ADP + PPi in the cytosol_0. polyphosphate kinase (EC 2.7.4.1), encoded by HMPREF0010_01526.
- 2 O2 + Ubiquinol-8 => 2 O2- + Ubiquinone-8 in the cytosol_0. quinol monooxygenase (Ubiquinol-8), encoded by HMPREF0010_02559.
- ATP => ADP + PA in the cytosol_0. ATP:1,2-diacylglycerol 3-phosphotransferase (EC 2.7.1.107), encoded by HMPREF0010_03762.
- NAD <=> NADH + CO2 + PPi + 2dmmq7 in the cytosol_0. DHNAOT7, no gene assigned.
- (R)-3-Hydroxyoctanoyl-[acyl-carrier protein] => H2O + (2E)-Octenoyl-[acp] in the cytosol_0. 3-hydroxyacyl-[acyl-carrier-protein] dehydratase (n-C8:0) (EC 2.3.1.85, 2.3.1.86, 4.2.1.58), encoded by HMPREF0010_00356.
- NADH + H+ + (2E)-Octenoyl-[acp] => NAD + Octanoyl-ACP in the cytosol_0. Octanoyl-[acyl-carrier protein]:malonyl-CoA (EC 1.3.1.9, 2.3.1.86), encoded by HMPREF0010_01715.
- O2 + 2 Isobutyryl-CoA => 2 H2O + 2 Methacrylyl-CoA in the cytosol_0. 2-Methylpropanoyl-CoA:oxygen 2,3-oxidoreductase (EC 1.3.99.2), encoded by HMPREF0010_00193 or HMPREF0010_01033 or HMPREF0010_03230 or HMPREF0010_01022.
- H2O + Methacrylyl-CoA <=> (S)-3-Hydroxyisobutyryl-CoA in the cytosol_0. (S)-3-Hydroxyisobutyryl-CoA hydro-lyase (EC 4.2.1.17), encoded by HMPREF0010_02157 or HMPREF0010_01929 or HMPREF0010_01476 or HMPREF0010_01030 or HMPREF0010_01680 or HMPREF0010_03229.
- H2O + (S)-3-Hydroxyisobutyryl-CoA => CoA + H+ + 3-Hydroxyisobutyrate in the cytosol_0. (S)-3-Hydroxyisobutyryl-CoA hydrolase (EC 3.1.2.4), encoded by HMPREF0010_03228 or HMPREF0010_00790.
- NAD + 3-Hydroxyisobutyrate <=> NADH + H+ + 3-Oxo-2-methylpropanoate in the cytosol_0. 3-Hydroxy-2-methylpropanoate:NAD+ oxidoreductase (EC 1.1.1.31), encoded by HMPREF0010_033410 or HMPREF0010_01929 or HMPREF0010_01025 or HMPREF0010_02769 or HMPREF0010_01161.
- FADH2 + Methacrylyl-CoA => FAD + Isobutyryl-CoA in the cytosol_0. 2-Methylpropanoyl-CoA:(acceptor) 2,3-oxidoreductase (EC 1.3.8.-), encoded by HMPREF0010_00739.